Effect of salicylates on insulin signaling during insulin resistance
Turning down insulin signaling. Morris J. Birnbaum. J Clin Invest. 2001 Sep 1;108(5):655-659. PMC209386, F1

Effect of salicylates on insulin signaling during insulin resistance. (a) Normally, the occupied insulin receptor phosphorylates scaffold proteins, such as the IRS-1, on critical tyrosine residues. However, in insulin-resistant states, a number of agents, such as the cytokine TNF-α or circulating FFAs, lead through intermediary signaling pathways to the activation of IKK, which in turn indirectly increases the number of phosphorylated serine and threonine residues (indicated by blue circles) on IRS-1. This modification blocks the tyrosine phosphorylation and converts IRS-1 into an insulin receptor inhibitory protein. (b) In the presence of salicylates, IKK activity is inhibited, reducing the IRS-1 serine/threonine phosphorylation and allowing IRS-1 to be phosphorylated on tyrosine. These phosphorylated tyrosine residues (black squares) serve as binding sites for a number of signaling molecules, most importantly PI 3′-kinase, which initiate signaling pathways regulating metabolism. Aspirin (ASA) also inhibits cyclooxygensases (COX) to prevent the generation of inflammatory prostaglandins (PGE) from arachidonic acid (AA) in a pathway unrelated to the effects of the drug on insulin action.
